Curated chemical-gene interactions, Comparative Toxicogenomics Database
Organism: Homo sapiens

The compound results in increased secretion of protein:
- IL5 (PMID 15664667)

Interactions in context:
- IL2 protein results in increased susceptibility to the compound (PMID 15664667)

Compound: secretoneurin (MeSH C081159)
